# PARD6A
Type: protein
Organism: Homo sapiens
Identifier: Q9NPB6
Protein name: Partitioning defective 6 homolog alpha

Targets:
- PARD6A up-regulates RAC1 (indirect). PMID 23151663
- PARD6A up-regulates the activity of PRKCA by binding. PMID 22544755
- PARD6A is a component of PARD6/SMURF1 (complex). PMID 15761148